# Rex regulon

Organism: Thermus aquaticus Y51MC23
Source: RegPrecise 3
Regulator type: Transcription factor
Regulation mode: repressor
Size: 13 genes in 1 operons
Method: comparative genomics reconstruction; positions are relative to the first gene's start codon

Regulated operons:
- nuoA-nuoB-nuoC-nuoD-nuoE-nuoF-nuoG-nuoH-nuoI-nuoJ-nuoK-nuoL-nuoM. Site: TCGTGAAGAGAGGCACGA at -30 (score 5). Genes: nuoA (TaqDRAFT_4255): NADH ubiquinone oxidoreductase chain A (EC 1.6.5.3); nuoB (TaqDRAFT_4256): NADH-ubiquinone oxidoreductase chain B (EC 1.6.5.3); nuoC (TaqDRAFT_4257): NADH-ubiquinone oxidoreductase chain C (EC 1.6.5.3); nuoD (TaqDRAFT_4258): NADH-ubiquinone oxidoreductase chain D (EC 1.6.5.3); nuoE (TaqDRAFT_4259): NADH-ubiquinone oxidoreductase chain E (EC 1.6.5.3); nuoF (TaqDRAFT_4260): NADH-ubiquinone oxidoreductase chain F (EC 1.6.5.3); nuoG (TaqDRAFT_4261): NADH-ubiquinone oxidoreductase chain G (EC 1.6.5.3); nuoH (TaqDRAFT_4262): NADH-ubiquinone oxidoreductase chain H (EC 1.6.5.3); nuoI (TaqDRAFT_4263): NADH-ubiquinone oxidoreductase chain I (EC 1.6.5.3); nuoJ (TaqDRAFT_4264): NADH-ubiquinone oxidoreductase chain J (EC 1.6.5.3); nuoK (TaqDRAFT_4265): NADH-ubiquinone oxidoreductase chain K (EC 1.6.5.3); nuoL (TaqDRAFT_4266): NADH-ubiquinone oxidoreductase chain L (EC 1.6.5.3); nuoM (TaqDRAFT_4267): NADH-ubiquinone oxidoreductase chain M (EC 1.6.5.3).

Biological process: Energy metabolism
Effector: NADH
Regulator family: Rex
Regulator locus tag: TaqDRAFT_4998
Regulog: Rex - Deinococcus-Thermus
